MNXR143019: KDO(2)-lipid (B) exchange

Reaction: KDO(2)-lipid (B) (MNXM148292) [side 1] = KDO(2)-lipid (B) (MNXM148292) [side 2]
Mass and charge balanced. Transport between compartments.
Compounds:
- KDO(2)-lipid (B) (MNXM148292; biggM:lipb)

The same reaction in each source database:
- BiGG EX_lipb_e (KDO(2)-lipid (B) exchange): KDO(2)-lipid (B) [model boundary] = KDO(2)-lipid (B) [extracellular]
